# Coumachlor
KEGG compound C16805

Properties:
* Formula: C19H15ClO4
* Exact mass: 342.0659
* Mol weight: 342.773

Classification:
* Pesticides > Obsolete pesticides > Rodenticides > Coumarin rodenticides

Cross-references:
* CAS: 81-82-3
* PubChem: 96023329
* ChEBI: 80741
* NIKKAJI: J8.608H
